Metabolism of lipids (SBML model, repository systemsomicslab/MSLipidMapper) (part 1 of 6)

Organism: Plasmodium falciparum 3D7
Annotated as: Reactome R-PFA-556833, GO:0006629

This event has been computationally inferred from an event that has been demonstrated in another species.The inference is based on the homology mapping from PANTHER. Briefly, reactions for which all involved PhysicalEntities (in input, output and catalyst) have a mapped orthologue/paralogue (for complexes at least 75% of components must have a mapping) are inferred to the other species. High level events are also inferred for these events to allow for easier navigation.More details and caveats of the event inference in Reactome. For details on PANTHER see also: http://www.pantherdb.org/about.jsp

Compartments: endoplasmic reticulum lumen GO:0005788; cytosol GO:0005829; cytoplasm GO:0005737; extracellular region GO:0005576; endoplasmic reticulum membrane GO:0005789; nucleoplasm GO:0005654; plasma membrane GO:0005886; Golgi membrane GO:0000139; early endosome membrane GO:0031901; mitochondrial matrix GO:0005759; mitochondrial inner membrane GO:0005743; mitochondrial outer membrane GO:0005741; late endosome membrane GO:0031902

Species
- DTA-CoA [endoplasmic reticulum lumen]: symbol species_2046060; Reactome R-ALL-2046060. Derived from a Reactome SimpleEntity. This is a small compound
- CMP [cytosol]: symbol species_109395; Reactome R-ALL-109395. Derived from a Reactome SimpleEntity. This is a small compound
- S1P [cytoplasm]: symbol species_5279322; Reactome R-ALL-5279322. Derived from a Reactome SimpleEntity. This is a small compound
- H2O [extracellular region]: symbol species_109276; Reactome R-ALL-109276. Derived from a Reactome SimpleEntity. This is a small compound
- PI [endoplasmic reticulum membrane]: symbol species_426639; Reactome R-ALL-426639. Derived from a Reactome SimpleEntity. This is a small compound
- INPP5(2) [cytosol]: symbol species_11124424; Reactome R-PFA-1806186; UniProt Q8IC15; UniProt A0A143ZZC6; Reactome R-HSA-1806186; Reactome R-HSA-1806201; Reactome R-HSA-1806214. Derived from a Reactome DefinedSet. This is a list of alternative entities, any of which can perform the given function
- NADH [cytosol]: symbol species_73473; Reactome R-ALL-73473. Derived from a Reactome SimpleEntity. This is a small compound
- 17(S)-Hp-DHA [cytosol]: symbol species_9024012; Reactome R-ALL-9024012. Derived from a Reactome SimpleEntity. This is a small compound
- LPC (22:6) [cytosol]: symbol species_8865629; Reactome R-ALL-8865629. Derived from a Reactome SimpleEntity. This is a small compound
- PNPLA2/3 [endoplasmic reticulum membrane]: symbol species_11124111; Reactome R-PFA-1500579; UniProt O96266; Reactome R-HSA-1500579. Derived from a Reactome DefinedSet. This is a list of alternative entities, any of which can perform the given function
- PGD2 [cytosol]: symbol species_879629; Reactome R-ALL-879629. Derived from a Reactome SimpleEntity. This is a small compound
- PNPLA4 [cytosol]: symbol species_11131988; UniProt O96266; Reactome R-PFA-8848356; Reactome R-HSA-8848356. Derived from a Reactome EntityWithAccessionedSequence. This is a protein
- TTA-CoA [endoplasmic reticulum lumen]: symbol species_2046048; Reactome R-ALL-2046048. Derived from a Reactome SimpleEntity. This is a small compound
- EPA-CoA [endoplasmic reticulum lumen]: symbol species_2046059; Reactome R-ALL-2046059. Derived from a Reactome SimpleEntity. This is a small compound
- H2O [endoplasmic reticulum lumen]: symbol species_113519; Reactome R-ALL-113519. Derived from a Reactome SimpleEntity. This is a small compound
- 17(R)-Hp-DHA [cytosol]: symbol species_9024522; Reactome R-ALL-9024522. Derived from a Reactome SimpleEntity. This is a small compound
- Btn-ACACA:2Mn2+ polymer [cytosol]: symbol species_11119001; Reactome R-PFA-8876883; UniProt Q8IKE1; Reactome R-HSA-8876883. Derived from a Reactome Polymer. Molecules that consist of an indeterminate number of repeated units. Includes complexes whose stoichiometry is variable or unknown. The repeated unit(s) is(are) identified in the repeatedUnit slot This complex/polymer has been computationally inferred (based on PANTHER) from a complex/polymer involved in an event that has been demonstrated in another species.
- CHK dimer [cytosol]: symbol species_11124179; Reactome R-PFA-1524078; UniProt Q8IM71; Reactome R-HSA-1524078. Derived from a Reactome DefinedSet. This is a list of alternative entities, any of which can perform the given function
- Pi [cytosol]: symbol species_29372; Reactome R-ALL-29372. Derived from a Reactome SimpleEntity. This is a small compound
- ATP [nucleoplasm]: symbol species_29358; Reactome R-ALL-29358. Derived from a Reactome SimpleEntity. This is a small compound
- PCYT1 dimer [endoplasmic reticulum membrane]: symbol species_11124195; Reactome R-PFA-1524125; UniProt Q8IEE9; Reactome R-HSA-1524125. Derived from a Reactome DefinedSet. This is a list of alternative entities, any of which can perform the given function
- DHTEST [cytosol]: symbol species_469662; Reactome R-ALL-469662. Derived from a Reactome SimpleEntity. This is a small compound
- LPC (22:6) [extracellular region]: symbol species_8865642; Reactome R-ALL-8865642. Derived from a Reactome SimpleEntity. This is a small compound
- HC-ABCG2 [plasma membrane]: symbol species_11123097; UniProt Q8ILJ9; Reactome R-PFA-917929; Reactome R-HSA-917929; Reactome R-HSA-9843735. Derived from a Reactome EntityWithAccessionedSequence. This is a protein
- PI3P [plasma membrane]: symbol species_1806276; Reactome R-ALL-1806276. Derived from a Reactome SimpleEntity. This is a small compound
- ARV1 [endoplasmic reticulum membrane]: symbol species_11126197; UniProt Q8IJT2; Reactome R-PFA-5216144; Reactome R-HSA-5216144. Derived from a Reactome EntityWithAccessionedSequence. This is a protein
- CEPT1/EPT1 [endoplasmic reticulum membrane]: symbol species_11124144; Reactome R-PFA-1500592; UniProt C6KTB9; Reactome R-HSA-1500592. Derived from a Reactome DefinedSet. This is a list of alternative entities, any of which can perform the given function
- CERA [Golgi membrane]: symbol species_428270; Reactome R-ALL-428270. Derived from a Reactome SimpleEntity. This is a small compound
- INPP5F [early endosome membrane]: symbol species_11132015; UniProt Q8IDF9; Reactome R-PFA-8849952; Reactome R-HSA-8849952. Derived from a Reactome EntityWithAccessionedSequence. This is a protein
- PALM(-) [cytosol]: symbol species_8848337; Reactome R-ALL-8848337. Derived from a Reactome SimpleEntity. This is a small compound
- 3ODCT-CoA [cytosol]: symbol species_548816; Reactome R-ALL-548816. Derived from a Reactome SimpleEntity. This is a small compound
- CHK/ETNK [cytosol]: symbol species_11124280; Reactome R-PFA-1500619; UniProt Q8IIB7; UniProt Q8IM71; Reactome R-HSA-1500619. Derived from a Reactome DefinedSet. This is a list of alternative entities, any of which can perform the given function
- H+ [cytosol]: symbol species_70106; Reactome R-ALL-70106. Derived from a Reactome SimpleEntity. This is a small compound
- PI(3,4)P2 [plasma membrane]: symbol species_202247; Reactome R-ALL-202247. Derived from a Reactome SimpleEntity. This is a small compound
- 17(R)-HDHA [cytosol]: symbol species_9024463; Reactome R-ALL-9024463. Derived from a Reactome SimpleEntity. This is a small compound
- PI(3,5)P2 [plasma membrane]: symbol species_1806224; Reactome R-ALL-1806224. Derived from a Reactome SimpleEntity. This is a small compound
- TEST [cytosol]: symbol species_193057; Reactome R-ALL-193057. Derived from a Reactome SimpleEntity. This is a small compound
- PI4P [endoplasmic reticulum membrane]: symbol species_1806234; Reactome R-ALL-1806234. Derived from a Reactome SimpleEntity. This is a small compound
- 1-acyl LPA [plasma membrane]: symbol species_1602447; Reactome R-ALL-1602447. Derived from a Reactome SimpleEntity. This is a small compound
- DHCE [endoplasmic reticulum membrane]: symbol species_428126; Reactome R-ALL-428126. Derived from a Reactome SimpleEntity. This is a small compound
- 18(R)-HEPE [cytosol]: symbol species_9023651; Reactome R-ALL-9023651. Derived from a Reactome SimpleEntity. This is a small compound
- SAMD8 trimer [endoplasmic reticulum membrane]: symbol species_11133611; Reactome R-PFA-9843234; UniProt C6KT87; Reactome R-HSA-9843234. Derived from a Reactome Complex. Here is Reactomes nested structure for this complex: (3xC6KT87). Reactome uses a nested structure for complexes, which cannot be fully represented in SBML Level 3 Version 1 core This complex/polymer has been computationally inferred (based on PANTHER) from a complex/polymer involved in an event that has been demonstrated in another species.
- PALM [cytosol]: symbol species_3632881; Reactome R-ALL-3632881. Derived from a Reactome SimpleEntity. This is a small compound
- CEPT1:Mg2+/Mn2+ [endoplasmic reticulum membrane]: symbol species_11124135; Reactome R-PFA-1500587; UniProt C6KTB9; Reactome R-HSA-1500587. Derived from a Reactome Complex. Here is Reactomes nested structure for this complex: (C6KTB9, 18420, 29035). Reactome uses a nested structure for complexes, which cannot be fully represented in SBML Level 3 Version 1 core This complex/polymer has been computationally inferred (based on PANTHER) from a complex/polymer involved in an event that has been demonstrated in another species.
- DAG [Golgi membrane]: symbol species_1524057; Reactome R-ALL-1524057. Derived from a Reactome SimpleEntity. This is a small compound
- PA [plasma membrane]: symbol species_1602448; Reactome R-ALL-1602448. Derived from a Reactome SimpleEntity. This is a small compound
- GPP [cytosol]: symbol species_191409; Reactome R-ALL-191409. Derived from a Reactome SimpleEntity. This is a small compound
- ACAT1 tetramer [mitochondrial matrix]: symbol species_11117688; Reactome R-PFA-70839; UniProt Q8IKW7; Reactome R-HSA-70839. Derived from a Reactome Complex. Here is Reactomes nested structure for this complex: (4xQ8IKW7). Reactome uses a nested structure for complexes, which cannot be fully represented in SBML Level 3 Version 1 core This complex/polymer has been computationally inferred (based on PANTHER) from a complex/polymer involved in an event that has been demonstrated in another species.
- CHOL [plasma membrane]: symbol species_171095; Reactome R-ALL-171095. Derived from a Reactome SimpleEntity. This is a small compound
- HSD17B3-like Proteins [endoplasmic reticulum membrane]: symbol species_11120577; Reactome R-PFA-3902489; UniProt C0H4B9; Reactome R-HSA-3902489. Derived from a Reactome CandidateSet. A list of entities, one or more of which might perform the given function
- ST-CoA [cytosol]: symbol species_428139; Reactome R-ALL-428139. Derived from a Reactome SimpleEntity. This is a small compound
- bile salts [extracellular region]: symbol species_193479; Reactome R-ALL-193479. Derived from a Reactome DefinedSet. This is a list of alternative entities, any of which can perform the given function
- CDS1:Mg2+ [endoplasmic reticulum membrane]: symbol species_11124225; Reactome R-PFA-1500651; UniProt Q8ILZ6; Reactome R-HSA-1500651. Derived from a Reactome Complex. Here is Reactomes nested structure for this complex: (18420, Q8ILZ6). Reactome uses a nested structure for complexes, which cannot be fully represented in SBML Level 3 Version 1 core This complex/polymer has been computationally inferred (based on PANTHER) from a complex/polymer involved in an event that has been demonstrated in another species.
- PC [Golgi membrane]: symbol species_429785; Reactome R-ALL-429785. Derived from a Reactome SimpleEntity. This is a small compound
- 18(R)-HpEPE [cytosol]: symbol species_9023653; Reactome R-ALL-9023653. Derived from a Reactome SimpleEntity. This is a small compound
- 25OH-CHOL [Golgi membrane]: symbol species_8868393; Reactome R-ALL-8868393. Derived from a Reactome SimpleEntity. This is a small compound
- TAG [cytosol]: symbol species_549167; Reactome R-ALL-549167. Derived from a Reactome SimpleEntity. This is a small compound
- ICS-CoA [cytosol]: symbol species_548794; Reactome R-ALL-548794. Derived from a Reactome SimpleEntity. This is a small compound
- GPX4-2 [cytosol]: symbol species_11133723; UniProt Q8I5T2 TPx(Gl); Reactome R-PFA-9020572; Reactome R-HSA-9020572. Derived from a Reactome EntityWithAccessionedSequence. This is a protein
- LCFA(-) [cytosol]: symbol species_8876730; Reactome R-ALL-8876730. Derived from a Reactome SimpleEntity. This is a small compound
- DAG [endoplasmic reticulum membrane]: symbol species_1500596; Reactome R-ALL-1500596. Derived from a Reactome SimpleEntity. This is a small compound
- C18-S1P [cytosol]: symbol species_428203; Reactome R-ALL-428203. Derived from a Reactome SimpleEntity. This is a small compound
- 1-acyl LPC [endoplasmic reticulum membrane]: symbol species_1524028; Reactome R-ALL-1524028. Derived from a Reactome SimpleEntity. This is a small compound
- CTL1-5 [plasma membrane]: symbol species_11122200; Reactome R-PFA-444452; UniProt Q8ILE6; Reactome R-HSA-444452. Derived from a Reactome DefinedSet. This is a list of alternative entities, any of which can perform the given function
- 1,2-daG3P [cytosol]: symbol species_76108; Reactome R-ALL-76108. Derived from a Reactome SimpleEntity. This is a small compound
- PIP5K1A/B [cytosol]: symbol species_11124380; Reactome R-PFA-1806245; UniProt Q8I239 PIP5K; Reactome R-HSA-1806245. Derived from a Reactome DefinedSet. This is a list of alternative entities, any of which can perform the given function
- DHAP [mitochondrial matrix]: symbol species_188451; Reactome R-ALL-188451. Derived from a Reactome SimpleEntity. This is a small compound
- Fe(3+)Cb5 [cytosol]: symbol species_4085425; Reactome R-ALL-4085425. Derived from a Reactome SimpleEntity. This is a small compound
- H2O [mitochondrial matrix]: symbol species_113521; Reactome R-ALL-113521. Derived from a Reactome SimpleEntity. This is a small compound
- Homologues of ARF1 [Golgi membrane]: symbol species_11121293; Reactome R-PFA-199971-3; UniProt Q8IEF2; UniProt Q7KQL3 ARF1; Reactome R-HSA-199971. Derived from a Reactome DefinedSet. This is a list of alternative entities, any of which can perform the given function
- 1-acyl LPE [endoplasmic reticulum membrane]: symbol species_1498738; Reactome R-ALL-1498738. Derived from a Reactome SimpleEntity. This is a small compound
- PTPLs [endoplasmic reticulum membrane]: symbol species_11127642; Reactome R-PFA-5676630; UniProt C0H5F1; Reactome R-HSA-5676630. Derived from a Reactome DefinedSet. This is a list of alternative entities, any of which can perform the given function
- NBPs [cytosol]: symbol species_9717840; Reactome R-ALL-9717840. Derived from a Reactome DefinedSet. This is a list of alternative entities, any of which can perform the given function
- G3P [cytosol]: symbol species_76114; Reactome R-ALL-76114. Derived from a Reactome SimpleEntity. This is a small compound
- DBI,ACBD7:MCFA-CoA,LCFA-CoA [endoplasmic reticulum lumen]: symbol species_11131975; Reactome R-PFA-8848291; UniProt Q8IK25; UniProt Q8I4P9; UniProt Q8IK24; UniProt Q8IK55; UniProt Q8IAT5; UniProt Q8IEJ1; UniProt Q8IFL1. Derived from a Reactome Complex. Here is Reactomes nested structure for this complex: (83139, Q8IK25, 90546, Q8I4P9, 2xQ8IK24, Q8IK55, Q8IAT5, Q8IEJ1, Q8IFL1, Q8IK23, Q8IK45, Q8I4Q5, Q8IK57). Reactome uses a nested structure for complexes, which cannot be fully represented in SBML Level 3 Version 1 core This complex/polymer has been computationally inferred (based on PANTHER) from a complex/polymer involved in an event that has been demonstrated in another species.
- Homologues of 2xPalmC-SGMS2 [plasma membrane]: symbol species_11121903; Reactome R-PFA-429775-4; UniProt A0A143ZVB5; UniProt C6KT86; UniProt C6KT87; Reactome R-HSA-429775. Derived from a Reactome DefinedSet. This is a list of alternative entities, any of which can perform the given function
- NADP+ [cytosol]: symbol species_29366; Reactome R-ALL-29366. Derived from a Reactome SimpleEntity. This is a small compound
- SPNS2,MFSD2B [plasma membrane]: symbol species_11134176; Reactome R-PFA-9843705; UniProt C6KSY4; UniProt Q8I2Z2; UniProt Q8I3H5; Reactome R-HSA-9843705. Derived from a Reactome DefinedSet. This is a list of alternative entities, any of which can perform the given function
- Malonyl-CoA [endoplasmic reticulum lumen]: symbol species_2046066; Reactome R-ALL-2046066. Derived from a Reactome SimpleEntity. This is a small compound
- PTDSS1 [endoplasmic reticulum membrane]: symbol species_11124235; UniProt C0H5K9; Reactome R-PFA-1498806; Reactome R-HSA-1498806. Derived from a Reactome EntityWithAccessionedSequence. This is a protein
- ANDST [cytosol]: symbol species_193079; Reactome R-ALL-193079. Derived from a Reactome SimpleEntity. This is a small compound
- ELOVL3,6,7 [endoplasmic reticulum membrane]: symbol species_11122937; Reactome R-PFA-5676213; UniProt C0H545; UniProt Q8I251; UniProt C6KSQ7; Reactome R-HSA-5676213. Derived from a Reactome DefinedSet. This is a list of alternative entities, any of which can perform the given function
- Fe(2+)Cb5 [cytosol]: symbol species_4085415; Reactome R-ALL-4085415. Derived from a Reactome SimpleEntity. This is a small compound
- AMP [cytosol]: symbol species_76577; Reactome R-ALL-76577. Derived from a Reactome SimpleEntity. This is a small compound
- CO2 [endoplasmic reticulum lumen]: symbol species_159751; Reactome R-ALL-159751. Derived from a Reactome SimpleEntity. This is a small compound
- 3-ketosphingoid [endoplasmic reticulum membrane]: symbol species_9841798; Reactome R-ALL-9841798. Derived from a Reactome SimpleEntity. This is a small compound
- NADPH [cytosol]: symbol species_29364; Reactome R-ALL-29364. Derived from a Reactome SimpleEntity. This is a small compound
- CHOL [endoplasmic reticulum membrane]: symbol species_193384; Reactome R-ALL-193384. Derived from a Reactome SimpleEntity. This is a small compound
- CTP [cytosol]: symbol species_110614; Reactome R-ALL-110614. Derived from a Reactome SimpleEntity. This is a small compound
- lysoPC [extracellular region]: symbol species_2173763; Reactome R-ALL-2173763. Derived from a Reactome SimpleEntity. This is a small compound
- GK,GK2,GK3P [cytosol]: symbol species_11119043; Reactome R-PFA-3769055; UniProt Q8IDI4; Reactome R-HSA-3769055. Derived from a Reactome CandidateSet. A list of entities, one or more of which might perform the given function
- PLA2G15 [extracellular region]: symbol species_11133550; UniProt C6KTC8; Reactome R-PFA-8933312; Reactome R-HSA-8933312. Derived from a Reactome EntityWithAccessionedSequence. This is a protein
- 3OOD-CoA [cytosol]: symbol species_548812; Reactome R-ALL-548812. Derived from a Reactome SimpleEntity. This is a small compound
- TOD-CoA [cytosol]: symbol species_548809; Reactome R-ALL-548809. Derived from a Reactome SimpleEntity. This is a small compound
- 17(S)-HDHA [cytosol]: symbol species_9024815; Reactome R-ALL-9024815. Derived from a Reactome SimpleEntity. This is a small compound
- ADP [nucleoplasm]: symbol species_113582; Reactome R-ALL-113582. Derived from a Reactome SimpleEntity. This is a small compound
- PI4P [Golgi membrane]: symbol species_1806217; Reactome R-ALL-1806217. Derived from a Reactome SimpleEntity. This is a small compound
- Ceramide synthases [endoplasmic reticulum membrane]: symbol species_11121822; Reactome R-PFA-428153; UniProt Q8IM57; UniProt C0H4D2; Reactome R-HSA-428153. Derived from a Reactome DefinedSet. This is a list of alternative entities, any of which can perform the given function
- PG [endoplasmic reticulum membrane]: symbol species_1483256; Reactome R-ALL-1483256. Derived from a Reactome SimpleEntity. This is a small compound
- DAG [cytosol]: symbol species_76103; Reactome R-ALL-76103. Derived from a Reactome SimpleEntity. This is a small compound
- PI5P, PI3P, PI(3,5)P2 [early endosome membrane]: symbol species_8849958; Reactome R-ALL-8849958. Derived from a Reactome DefinedSet. This is a list of alternative entities, any of which can perform the given function
- SCD5 dimer [endoplasmic reticulum membrane]: symbol species_11131863; Reactome R-PFA-8847584; UniProt Q8I0W9; Reactome R-HSA-8847584. Derived from a Reactome Complex. Here is Reactomes nested structure for this complex: (2xQ8I0W9). Reactome uses a nested structure for complexes, which cannot be fully represented in SBML Level 3 Version 1 core This complex/polymer has been computationally inferred (based on PANTHER) from a complex/polymer involved in an event that has been demonstrated in another species.
- DGAT1 tetramer [endoplasmic reticulum membrane]: symbol species_11119159; Reactome R-PFA-200109; UniProt O97295; Reactome R-HSA-200109; Reactome R-HSA-1500588. Derived from a Reactome Complex. Here is Reactomes nested structure for this complex: (4xO97295). Reactome uses a nested structure for complexes, which cannot be fully represented in SBML Level 3 Version 1 core This complex/polymer has been computationally inferred (based on PANTHER) from a complex/polymer involved in an event that has been demonstrated in another species.
- GPCho [extracellular region]: symbol species_8952253; Reactome R-ALL-8952253. Derived from a Reactome SimpleEntity. This is a small compound
- holo-FDPS dimer [cytosol]: symbol species_11120526; Reactome R-PFA-981570; UniProt Q8II79; Reactome R-HSA-981570. Derived from a Reactome Complex. Here is Reactomes nested structure for this complex: (6x18420, 2xQ8II79). Reactome uses a nested structure for complexes, which cannot be fully represented in SBML Level 3 Version 1 core This complex/polymer has been computationally inferred (based on PANTHER) from a complex/polymer involved in an event that has been demonstrated in another species.
- LCFA-CoA [cytosol]: symbol species_164991; Reactome R-ALL-164991. Derived from a Reactome SimpleEntity. This is a small compound
- DBI, (ACBD7) [endoplasmic reticulum lumen]: symbol species_11131973; Reactome R-PFA-8848239; UniProt Q8IK25; UniProt Q8I4P9; UniProt Q8IK24; UniProt Q8IK55; UniProt Q8IAT5; UniProt Q8IEJ1; UniProt Q8IFL1. Derived from a Reactome CandidateSet. A list of entities, one or more of which might perform the given function
- PI(4,5)P2 [nucleoplasm]: symbol species_6810412; Reactome R-ALL-6810412. Derived from a Reactome SimpleEntity. This is a small compound
- SPHM [Golgi membrane]: symbol species_429789; Reactome R-ALL-429789. Derived from a Reactome SimpleEntity. This is a small compound
- PC [endoplasmic reticulum membrane]: symbol species_426925; Reactome R-ALL-426925. Derived from a Reactome SimpleEntity. This is a small compound
- Ins [cytosol]: symbol species_426910; Reactome R-ALL-426910. Derived from a Reactome SimpleEntity. This is a small compound
- CDS2 [mitochondrial inner membrane]: symbol species_11124230; UniProt Q8ILZ6; Reactome R-PFA-1498755; Reactome R-HSA-1498755. Derived from a Reactome EntityWithAccessionedSequence. This is a protein
- Na+ [cytosol]: symbol species_83910; Reactome R-ALL-83910. Derived from a Reactome SimpleEntity. This is a small compound
- ARF1:PLEKHA3,8:PI4P [Golgi membrane]: symbol species_11133044; Reactome R-PFA-8870493; UniProt Q8IEF2; UniProt Q8I2Z4; UniProt Q7KQL3 ARF1; Reactome R-HSA-8870493; Reactome R-HSA-9845050. Derived from a Reactome Complex. Here is Reactomes nested structure for this complex: (17526, Q8IEF2, Q8I2Z4, Q7KQL3). Reactome uses a nested structure for complexes, which cannot be fully represented in SBML Level 3 Version 1 core This complex/polymer has been computationally inferred (based on PANTHER) from a complex/polymer involved in an event that has been demonstrated in another species.
- IPPP [cytosol]: symbol species_191362; Reactome R-ALL-191362. Derived from a Reactome SimpleEntity. This is a small compound
- CDP-ETA [cytosol]: symbol species_1500603; Reactome R-ALL-1500603. Derived from a Reactome SimpleEntity. This is a small compound
- H2O [cytosol]: symbol species_29356; Reactome R-ALL-29356. Derived from a Reactome SimpleEntity. This is a small compound
- ACBD6 [cytosol]: symbol species_11131982; UniProt Q8IIH7; Reactome R-PFA-8848243; Reactome R-HSA-8848243. Derived from a Reactome EntityWithAccessionedSequence. This is a protein
- ACBD6:LCFA-CoA [cytosol]: symbol species_11131984; Reactome R-PFA-8848271; UniProt Q8IIH7; Reactome R-HSA-8848271. Derived from a Reactome Complex. Here is Reactomes nested structure for this complex: (83139, Q8IIH7). Reactome uses a nested structure for complexes, which cannot be fully represented in SBML Level 3 Version 1 core This complex/polymer has been computationally inferred (based on PANTHER) from a complex/polymer involved in an event that has been demonstrated in another species.
- PI [early endosome membrane]: symbol species_1806199; Reactome R-ALL-1806199. Derived from a Reactome SimpleEntity. This is a small compound
- DDHD1,2 [cytosol]: symbol species_11129606; Reactome R-PFA-6786649; UniProt Q8IAY0; Reactome R-HSA-6786649. Derived from a Reactome Complex. Here is Reactomes nested structure for this complex: (2xQ8IAY0). Reactome uses a nested structure for complexes, which cannot be fully represented in SBML Level 3 Version 1 core This complex/polymer has been computationally inferred (based on PANTHER) from a complex/polymer involved in an event that has been demonstrated in another species.
- 12R-HETE [cytosol]: symbol species_2142716; Reactome R-ALL-2142716. Derived from a Reactome SimpleEntity. This is a small compound
- AGPAT [endoplasmic reticulum membrane]: symbol species_11119031; Reactome R-PFA-1500583; UniProt Q8IKZ8; UniProt Q8IL28; UniProt Q8I310; Reactome R-HSA-1500583. Derived from a Reactome DefinedSet. This is a list of alternative entities, any of which can perform the given function
- OLE-CoA [cytosol]: symbol species_5690558; Reactome R-ALL-5690558. Derived from a Reactome SimpleEntity. This is a small compound
- H+ [mitochondrial matrix]: symbol species_113529; Reactome R-ALL-113529. Derived from a Reactome SimpleEntity. This is a small compound
- S1P [extracellular region]: symbol species_9843733; Reactome R-ALL-9843733. Derived from a Reactome SimpleEntity. This is a small compound
- PI:PITPNB [Golgi membrane]: symbol species_11124205; Reactome R-PFA-1524150; UniProt Q8IDI9; Reactome R-HSA-1524150. Derived from a Reactome Complex. Here is Reactomes nested structure for this complex: (Q8IDI9, 57880). Reactome uses a nested structure for complexes, which cannot be fully represented in SBML Level 3 Version 1 core This complex/polymer has been computationally inferred (based on PANTHER) from a complex/polymer involved in an event that has been demonstrated in another species.